Protein: Bmal1 (basic helix-loop-helix ARNT like 1)
Species: Mus musculus
Database: PhosphoSitePlus regulatory sites
Protein type: DNA-binding; Transcription factor
UniProt: Q9WTL8

Modified sites with a known effect (10):
- S42 phosphorylation: CNRKRKGsATDYQLD | function: molecular association, regulation; intracellular localization; methylation; phosphorylation | process: neural plasticity; transcription, inhibited | other binding: DNA (disrupted) | note: induces H3 methylation; inhibits CAMK2A autophosphorylation | PMID 35338256; 37878694
- S90 phosphorylation: RRRDKMNsFIDELAS | domain HLH | function: molecular association, regulation | protein binding: CK2B (disrupted) | note: inhibits CK2A1 binding and phosphorylation, regulates the central and peripheral clocks | PMID 26562092
- S97 phosphorylation: RRRDKMNsFIDELAS | domain HLH | function: molecular association, regulation; intracellular localization; protein conformation | process: apoptosis, inhibited; transcription, induced; transcription, altered | note: critical oxidative stress-responsive circadian transcriptome; regulates circadian gene expression; BMAL1-HSF1 dimerization | PMID 19330005; 24312621
- K266 sumoylation: KCNRPSVkVEDKDFA | function: protein degradation | process: transcription, induced | note: regulation of circadian clock | PMID 16109848
- S418 O-GlcNAc: KFKIKDGsFITLRSR | domain PAS_11 | function: protein stabilization; ubiquitination | note: inhibits ubiquitination | PMID 23395176
- S519 phosphorylation: IHRIRGSsPSSCGSS | function: activity, induced | process: transcription, induced | PMID 35902736
- S521 phosphorylation: RIRGSSPsSCGSSPL | function: activity, induced | process: transcription, induced | PMID 35902736
- S522 phosphorylation: IRGSSPSsCGSSPLN | function: activity, induced | process: transcription, induced | PMID 35902736
- K538 acetylation: DASSPGGkKILNGGT | function: activity, induced; molecular association, regulation | process: transcription, altered | protein binding: CK2B (induced) | note: transcriptional oscillation, synchronization of circadian clocks in peripheral tissues ; inhibits S90 phosphorylation | PMID 26562092; 31150620
- K544 acetylation: DASSPGGkKILNGGT | function: protein stabilization; molecular association, regulation; phosphorylation | process: transcription, induced; transcription, inhibited; signaling pathway regulation; transcription, altered | protein binding: CRY1 (induced) | note: regulation of mammalian circadian clock through MTA1-SIRT1-BMAL1 axis | PMID 18075593; 18662547; 24089055
